Predicted biosynthetic pathway of d-CS in S
Establishment of an In Vitro d-Cycloserine-Synthesizing System by Using O-Ureido-l-Serine Synthase and d-Cycloserine Synthetase Found in the Biosynthetic Pathway. Narutoshi Uda, et al. Antimicrob Agents Chemother. 2013 Jun;57(6):2603-2612. PMC3716191, F1

Predicted biosynthetic pathway of d-CS in S. lavendulae ATCC 11924. CoA, coenzyme A.
